GAA (Homo sapiens): relations recorded in HumanCyc
Pathway Commons derived these pairs by rule from the database's reactions. Any PMIDs belong to those reactions, and may not test the pair.

GAA catalyses a step that precedes the step catalysed by ADPGK [PMID 5466143]; B4GALT1 [PMID 5466143, 11947697]; B4GALT2 [PMID 5466143, 9405390]; GCK [PMID 5466143, 8325892]; H6PD [PMID 5466143, 19804362]; HK1 [PMID 1637300, 5466143]; HK2 [PMID 2177945, 5466143, 21177945]; HK3 [PMID 5466143, 21072205]; HKDC1 [PMID 5466143]; LALBA [PMID 5466143, 11947697].
GAA controls production of D-glucopyranose [PMID 3049072, 5466143].